NMDA receptor complex, GluN1-GluN2A
Organism: Rattus norvegicus
Complex Portal accession: CPX-283
Also called: N-methyl-D-aspartate receptor complex, GluN1-GluN2A; Glutamate NMDA receptor; GRIN1/GRIN2A; NMDA receptor complex, GluN1/2A
Assembly: Heterotetramer

Voltage-gated ion channel of the ionotrophic glutamate receptor (iGluR) family that is characterised by high calcium permeability and very slow deactivation. Activated by simultaneous binding of glycine to GluN1 and L-glutamate to GluN2. Blocked by physiological concentrations of extracellular magnesium which is released by membrane depolarization. Predominantly post-synaptic receptor that mediates mostly the late/slow phase of the majority of the fast excitatory neurotransmission in the mammalian brain where it plays a key role in synaptic plasticity, synaptogenesis, excitotoxicity, memory acquisition and learning. Combinations of different receptor isoforms and their splice variants result in formation of ion channels with distinct spatio-temporal expression patterns and pharmacological and electrophysiological properties. Replacement of one or more subunits with GluN3A (Q9R1M7) or GluN3B (Q8VHN2) subunits results in relatively Ca2+-impermeable cation channels that are resistant to Mg2+.

Properties: Obligate heterotetramer formed around a central pore, with distinct domains that are arranged in parallel for all subunits. Topology of the N1/N2 units probably of 1-2-1-2 arrangement but some experiments suggest 1-1-2-2 arrangement. The GluN1 subunits occupy a proximal position, closer to the central axis of the channel pore than that of GluN2/N3 subunits. GluN1 and GluN3 bind allosteric activators glycine or D-serine and GluN2 binds allosteric activators L-glutamate or NMDA at the extracellular ligand-binding domain formed by the N1-N2/N3 heterodimers. NMDA mimicks the action of glutamate, specifically binds to GluN2 subunits and regulates the NMDA-type iGlu receptors only. Polyamines act as allosteric modulators by binding to the extracellular n-terminal domain (NTD). Zn2+ acts as an allosteric inhibitor by binding to the bilobed cleft of the NTD. H+ also acts as an allosteric inhibitor but its binding site remains uncertain. Mg2+ binds the "GluN2 S/L site" of the transmembrane domain.

Gene Ontology: N-methyl-D-aspartate selective glutamate receptor activity (GO:0004972); postsynaptic membrane (GO:0045211); extracellular-glutamate-gated ion channel activity (GO:0005234); voltage-gated cation channel activity (GO:0022843); glycine binding (GO:0016594); glutamate binding (GO:0016595); calcium ion binding (GO:0005509); ionotropic glutamate receptor signaling pathway (GO:0035235); regulation of neuronal synaptic plasticity (GO:0048168); positive regulation of synaptic transmission, glutamatergic (GO:0051968); cation transmembrane transport (GO:0098655); regulation of cation transmembrane transport (GO:1904062); positive regulation of excitatory postsynaptic membrane potential (GO:2000463); N-methyl-D-aspartate selective glutamate receptor complex (GO:0017146); zinc ion binding (GO:0008270); proton binding (GO:1901691); magnesium ion binding (GO:0000287); plasma membrane (GO:0005886)

Components:
- Grin1 (Glutamate receptor ionotropic, NMDA 1, UniProt P35439), 2 copies
- Grin2a (Glutamate receptor ionotropic, NMDA 2A, UniProt Q00959), 2 copies

Ligands: glycine (CHEBI:15428); L-glutamic acid (L-glutamate, CHEBI:16015); N-methyl-D-aspartic acid (NMDA, CHEBI:31882); D-serine (CHEBI:16523); calcium ion (Ca2+, CHEBI:29108)
Antagonists: magnesium ion (Mg2+, CHEBI:18420); zinc ion (Zn2+, CHEBI:29105); proton (H+, CHEBI:24636)
PDB structures: 6mmn, 6mmp, 5jty, 6mmr, 6mmu, 6mmt, 6mml, 6mmg, 6mmi, 6mmh, 6mms, 6mma, 6mmk, 6mmj, 6mmm, 5dex, 5vij, 5vih, 5vii, 6mmb, 5u8c, 6uzx, 6uzw, 5i59, 6uz6, 5i58, 6uzr, 5i56, 6ove, 5i57, 6uzg, 6mmv, 6usu, 6mm9, 6mmx, 6usv, 6ovd, 6mmw, 2a5t, 4nf5, 4nf6, 4nf8
EMDB maps: EMD-9157, EMD-9158, EMD-9159, EMD-9162, EMD-9161, EMD-9150, EMD-9152, EMD-9151, EMD-9160, EMD-9155, EMD-9148, EMD-9154, EMD-9153, EMD-9156, EMD-9149, EMD-9165, EMD-9163, EMD-9147, EMD-9164
ChEMBL targets: CHEMBL2096680
Evidence: physical interaction evidence used in manual assertion (ECO:0000353); wwpdb:4nf4
References: PMID 22246434, PMID 18184566, PMID 25556790, PMID 19793963, PMID 26282925, PMID 24462099, PMID 24386575